Automatic matches of the figure's words to Homo sapiens gene names (unchecked): OSR1, WNK4, WNK1, SGK1, CASR, KLHL3, CUL3

Caption: Pharmacological modulation of NCC function in the DCT. Inhibitors are shown in red, while enhancers are shown in light blue. Thiazide diuretics directly inhibit NCC blocking ion translocation, while mineralocorticoid receptor antagonists (MRA) act indirectly, blocking the MR-mediated effect of aldosterone. Loop diuretics (LD) activate the NCC, increasing the amount of sodium delivered to the DCT and the secretion of aldosterone, which increases NCC activity in both an MR-dependent and an MR-independent manner. Calcineurin inhibitors (CNI) decrease PP3-mediated dephosphorylation of NCC, basolateral K+ channel, and KLHL3, thus stimulating NCC activity at various levels. Salbutamol (SALB) could activate basolateral K+ channel through a signaling pathway likely mediated by β2-adrenergic receptor. A drop in K+ intracellular concentration eventually triggers WNK-SPAK/OSR1-NCC cascade. SGLT2 inhibitors (SGLT2i, shown in purple) may influence NCC activity, increasing the delivery of glucose and fructose to the DCT and possibly stimulating a signaling pathway involving the calcium-sensing receptor (CaSR) and protein kinase C (PKC). Figure created in BioRender.com [6]
Paper: Sodium Chloride Cotransporter in Hypertension. Annalisa Castagna, et al. Biomedicines. 2024 Nov;12(11). PMC11591633, F5
Pathway figure: Pharmacological modulation of NCC function in the DCT
